Pathway figure: RNAi Method and Morphogenic Pathway Presented by Darin et al
Paper: An ancient immune pathway enables animal metamorphosis. Elizabeth Heath-Heckman, et al. Proc Natl Acad Sci U S A. 2025 Jul 21;122(30). PMC12318211, F1
Automatic matches of the figure's words to Homo sapiens gene names (unchecked): SCPEP1, MYD88, PRRT2, PRKCA, PRKCB, PRKCD, PRKCE, PRKCG, PRKCH, PRKCI, PRKCQ, PRKCZ, PRKD3, TRAF3, NFKBIA, MAPK1, MAPK3, MAPK11, MAPK12, MAPK13, MAPK14, MAPK8, MAPK9, MAPK10, IL17A, FOS, FOSB, JUN, JUNB, JUND

Caption: Schematic of RNAi Method and Morphogenic Pathway Presented by Darin et al. Marine bacteria (Left) were engineered to express dsRNA and were then fed to experimental H. elegans larvae to decrease the expression of MyD88. Further analysis revealed that MyD88 is a part of the signaling cascade needed both for bacterial MACs to drive morphogenesis and to defend against death upon exposure to P. aeruginosa. The postulated pathway driving morphogenesis is shown, and two of the genes at bottom, IL17 and RUNX, were shown to be downregulated in MyD88-knockdown animals. Image credit: Adapted from ref. 11
